# C0293

Organism: Escherichia coli K-12 MG1655
Source: RegulonDB 14.5
Location: 1196711-1196782, forward strand
Promoter sequences: the transcription start is the capital letter

Genes in order:
1. C0293 (b4806): e14 prophage; small regulatory RNA C0293

Transcription units:
- C0293, from promoter C0293p, start 0 from C0293, sequence tatgaattaccactccttacacccgctcaaatattgttaaattgccggttttgtatcaacTactcacccgggactcgccag. Strong evidence, PMID 32061118.
